4-methylumbelliferyl 6-azido-6-deoxy-beta-D-galactoside degradation locus of uncultured bacterium (PUL0121)

Experimentally studied polysaccharide utilization locus (dbCAN-PUL).
Substrate: 4-methylumbelliferyl 6-azido-6-deoxy-beta-D-galactoside
Direction: degradation
Organism: uncultured bacterium
Genome: MH105972.1 , 1-30126
Loci: ORF1-ORF7
Evidence: fosmid library screen
PMID: 31164449
CAZyme families: GH13_23,GH1
Paper: High-Throughput Recovery and Characterization of Metagenome-Derived Glycoside Hydrolase-Containing Clones as a Resource for Biocatalyst Development. 31164449, mSystems. 2019 Jun 4;4(4):e00082-19. doi: 10.1128/mSystems.00082-19.

Functional metagenomics is a powerful tool for both the discovery and development of biocatalysts. This study presents the high-throughput functional screening of 22 large-insert fosmid libraries containing over 300,000 clones sourced from natural and engineered ecosystems, characterization of active clones, and a demonstration of the utility of recovered genes or gene cassettes in the development of novel biocatalysts. Screening was performed in a 384-well-plate format with the fluorogenic substrate 4-methylumbelliferyl cellobioside, which releases a fluorescent molecule when cleaved by beta-glucosidases or cellulases. The resulting set of 164 active clones was subsequently interrogated for substrate preference, reaction mechanism, thermal stability, and optimal pH. The environmental DNA harbored within each active clone was sequenced, and functional annotation revealed a cornucopia of carbohydrate-degrading enzymes. Evaluation of genomic-context information revealed both synteny and polymer-targeting loci within a number of sequenced clones. The utility of these fosmids was then demonstrated by identifying clones encoding activity on an unnatural glycoside (4-methylumbelliferyl 6-azido-6-deoxy-beta-d-galactoside) and transforming one of the identified enzymes into a glycosynthase capable of forming taggable disaccharides.IMPORTANCE The generation of new biocatalysts for plant biomass degradation and glycan synthesis has typically relied on the characterization and investigation of one or a few enzymes at a time. By coupling functional metagenomic screening and high-throughput functional characterization, we can progress beyond the current scale of catalyst discovery and provide rapid annotation of catalyst function. By functionally screening environmental DNA from many diverse sources, we have generated a suite of active glycoside hydrolase-containing clones and demonstrated their reaction parameters. We then demonstrated the utility of this collection through the generation of a new catalyst for the formation of azido-modified glycans. Further interrogation of this collection of clones will expand our biocatalytic toolbox, with potential application to biomass deconstruction and synthesis of glycans.

Genes in order:

1 - 669 (+): TC: gnl|TC-DB|P0AEM9|3.A.1.3.10
772 - 894 (-): other
899 - 1651 (+): TC: gnl|TC-DB|Q8YSA2|3.A.1.3.17
1644 - 2387 (+): TC: gnl|TC-DB|P45769|3.A.1.3.26
2507 - 3214 (+): other
3211 - 4317 (+): STP: STP|Fer4,STP|Fer4
4319 - 4798 (+): other
4800 - 6800 (+): other
6797 - 9007 (+): other
8997 - 10010 (-): CAZyme: GH13_23
10676 - 10912 (-): other
10926 - 11345 (-): other
11782 - 12012 (+): other
12758 - 13369 (-): CAZyme: GH1
13472 - 13840 (+): CDS
14112 - 14810 (-): CDS
14999 - 15298 (-): CDS
15341 - 15649 (-): CDS
15656 - 15880 (+): CDS
15880 - 16629 (+): CDS
17484 - 17948 (+): CDS
17897 - 19765 (-): CDS
19792 - 20019 (+): CDS
20093 - 20326 (-): CDS
20602 - 20928 (-): STP: STP|AsnC_trans_reg
21035 - 21307 (+): CDS
21191 - 22279 (-): CDS
22279 - 23163 (-): CDS
23369 - 23518 (+): CDS
23652 - 25790 (-): CDS
25817 - 26563 (-): CDS
26694 - 26876 (-): CDS
26878 - 27885 (+): CDS
27839 - 28405 (-): CDS
28395 - 29060 (-): CDS
29482 - 30126 (+): TC: gnl|TC-DB|Q8PW04|2.A.88.8.4